Reaction: Apotransferrin [side 1] = Apotransferrin [side 2]
Mass and charge balanced. Transport between compartments.

The same reaction in each source database:
- BiGG: Apotransferrin [model boundary] = Apotransferrin [chloroplast]

Names: DM apotfen

Source identifiers: BiGG DM_apotfen_h
MetaNetX MNXR142749
